Carbohydrate Metabolism:Pentose phosphate pathway in an organism that the file does not name
Subsystem of OptFlux repository model iCY1106, a genome-scale metabolic model of an organism that the file does not name. It holds 1 reaction and 1 gene.

- adenosine 5'-triphosphate + D-ribose => H+ + adenosine 5'-diphosphate + d-ribose 5-phosphate in the cytoplasm. Ribokinase (EC 2.7.1.15), encoded by MA-073-517.